Regulon: hprT regulon
Organism: Bacillus subtilis subsp. subtilis str. 168
Source: Abasy Atlas
Regulator gene: BSU00680, hypoxanthine-guanine phosphoribosyltransferase

Activated targets (3):
- tilS (BSU00670), tRNA(ile)-lysidine synthase: weak evidence
- hprT (BSU00680), hypoxanthine-guanine phosphoribosyltransferase: weak evidence
- ftsH (BSU00690), ATP-dependent zinc metalloprotease FtsH: weak evidence
